A drug

## Properties
Formula: C23H26N2O2. HCl
Exact mass: 398.1761
Mol weight: 398.92

## Efficacy
Antiparkinsonian, Muscarinic acetylcholine receptor antagonist

## Pathways of the targets
Neuroactive ligand-receptor interaction (hsa04080)
Cholinergic synapse (hsa04725)

## Class
Neuropsychiatric agent
DG01491  Muscarinic cholinergic receptor antagonist
DG01745  Anticholinergic antiparkinson agent

The drug described above: Dexetimide hydrochloride
KEGG drug D07804
Also called: Tremblex (TN)

## Classification
Anatomical Therapeutic Chemical (ATC) classification > N NERVOUS SYSTEM > N04 ANTI-PARKINSON DRUGS > N04A ANTICHOLINERGIC AGENTS > N04AA Tertiary amines > N04AA08 Dexetimide
Drug groups > Neuropsychiatric agent > DG01491  Muscarinic cholinergic receptor antagonist > DG01745  Anticholinergic antiparkinson agent > DG00856  Dexetimide
Target-based classification of drugs > G Protein-coupled receptors > Rhodopsin family > Acetylcholine (muscarinic) > CHRM

## Comment
ATC code: N04AA08
Chemical structure group: DG00856

## Cross-references
CAS: 21888-96-0
PubChem: 96024501
LigandBox: D07804
J-GLOBAL: J231.433I
